# TreR regulon

Organism: Escherichia coli K-12 MG1655
Source: RegulonDB 14.5
Regulator type: transcription factor
Targets: 2 genes (0 activated, 2 repressed, 0 both)
Site symmetry: inverted-repeat
Sequences: binding site in capitals, flanks in lower case

"Trehalose repressor," TreR, acts as a repressor of operons involved in trehalose transport and degradation under osmotic stress. In the presence of trehalose-6-phosphate and at low osmolarity levels, TreR derepresses an operon related to trehalose transport and catabolism while trehalose is inactive [] TreR occurs as a homodimer and is composed of two domains: an amino-terminal domain that contains a potential helix-turn-helix DNA-binding motif, and a carboxy-terminal domain involved in effector recognition. This transcription factor is a regulator that belongs to the LacI/GalR family (specifically, to the HutC subfamily). This regulator binds to a 14-bp-long palindromic sequence. The crystal structure of the trehalose repressor (TreR) in a complex with its inducer trehalose-6-phosphate has been published [] Based on saturation transfer difference NMR, it was shown that both trehalose-6-phosphate and trehalose bind to TreR with similar affinities.

Regulated transcription units and genes:
- treBC (promoter treBp, sigma70): treB, trehalose-specific PTS enzyme IIBC component; treC, trehalose-6-phosphate hydrolase
    repressor, site ccctgtcctgATCGTTTCCTGAACGATaaattgtgat at -81.0 from the transcription start; strong evidence (a person inferred or reviewed a computer inference of sequence function based on similarity to a consensus sequence.; binding of purified proteins; gene expression analysis). PMID 7608078, 9148912
    repressor, site tgatcttcgcTGCGTTTCGGGAACGTTcccgttttta at -48.0 from the transcription start; strong evidence (a person inferred or reviewed a computer inference of sequence function based on similarity to a consensus sequence.; binding of purified proteins; gene expression analysis; high-throughput dna affinity purification (dap) sequencing). PMID 7608078, 9148912, 34824476

Encoded by: treR
Also called: TreR
Active forms: DNA-binding transcriptional repressor TreR
Inactive forms: TreR-D-trehalose 6-phosphate
Effectors that inactivate it: D-trehalose 6-phosphate
